cg1846 regulon
Corynebacterium glutamicum ATCC 13032, Abasy Atlas

Repressed targets (4):
- cg1847, hypothetical protein: strong evidence
- cg1846, TetR family regulatory protein: strong evidence
- cg1845, hypothetical protein: strong evidence
- cg1844, membrane protein: strong evidence
